EC 1.1.1.392: 3alpha-hydroxycholanate dehydrogenase (NADP+) (BRENDA)
Reaction: lithocholate + NADP+ = 3-oxo-5beta-cholan-24-oate + NADPH + H+
Class: Oxidoreductases > Acting on the CH-OH group of donors > With NAD+ or NADP+ as acceptor
Synonyms: 3alpha-HSDH, alpha-hydroxy-cholanate dehydrogenase
MetaCyc pathways: bile acid 7alpha-dehydroxylation; iso-bile acids biosynthesis I; iso-bile acids biosynthesis II

Protein:
- Elen_0690 (C8WMP0) (gene Elen_0690); Eggerthella lenta, Eggerthella lenta ATCC 25559 [Devlin 2015]

Natural substrates and products:
- 12alpha-hydroxy-3-oxo-5beta-cholan-24-oic acid + NADH + H+ -> 3alpha,12alpha-dihydroxy-5beta-cholan-24-oic acid + NAD+; Eggerthella lenta, Eggerthella lenta ATCC 25559 [Devlin 2015]

Cofactors:
- NADPH; Eggerthella lenta [Devlin 2015]

KM:
- 1280 mM for 12alpha-Hydroxy-3-oxo-5beta-cholan-24-oic acid (pH 7.0, 37°C); Eggerthella lenta [Devlin 2015]

kcat:
- 4.85 s-1 for 12alpha-Hydroxy-3-oxo-5beta-cholan-24-oic acid (pH 7.0, 37°C); Eggerthella lenta [Devlin 2015]

Function:
- metabolism (the enzyme is involved in the biosynthetic pathway for the second most abundant class in the gut, 3beta-hydroxy(iso)bile acids); Eggerthella lenta [Devlin 2015]
- physiological function (the isobile acid pathway detoxifies deoxycholic acid and thus favors the growth of the keystone genus Bacteroides); Eggerthella lenta [Devlin 2015]

pH optimum:
- 7 (assay at); Eggerthella lenta [Devlin 2015]

Temperature optimum:
- 37 °C (assay at); Eggerthella lenta [Devlin 2015]

Cloning:
- gene Elen_0690, DNA and amino acid sequence determination and analysis, recombinant overvexpression in Escherichia coli; Eggerthella lenta [Devlin 2015]

Names used:
- 3alpha-HSDH; Eggerthella lenta [Devlin 2015]

References:
[Devlin 2015] Devlin, A.; Fischbach, M. A biosynthetic pathway for a prominent class of microbiota-derived bile acids (2015), Nat. Chem. Biol., 11, 685-690.